mTOR signalling pathway
TOR and ageing: a complex pathway for a complex process. Mark A. McCormick, et al. Philos Trans R Soc Lond B Biol Sci. 2011 Jan 12;366(1561):17-27. PMC3001303, Figure 1

mTOR signalling pathway. mTOR signalling pathways integrate environmental cues to regulate cellular growth in mammalian cells. The mTOR protein kinase is the core factor of two protein complexes, mTORC1 and mTORC2. Rapamycin-sensitive mTORC1 is responsive to nutrients and stress, and mediates diverse activities in the regulation of cellular homeostasis and growth. The GTP-bound form of the small G protein Rheb stimulates the activity of mTORC1. In turn, Rheb is regulated by the heterodimer of the tuberous sclerosis proteins TSC1 and TSC2. TSC1/2 negatively regulates mTORC1 activity by converting Rheb into an inactive GDP-bound state. Growth factors promote several kinase activities such as Akt, Erk and Rsk, which phosphorylate TSC1/2 and inhibit its activities, thereby inducing the mTORC1 signalling pathway. On the other hand, stress such as hypoxia, energy deprivation, DNA damage and inflammation activate TSC1/2 and repress mTORC1 signalling. Amino-acid activation of mTORC1 is regulated by the Rag GTPase and is independent of TSC1/2. Rapamycin-insensitive mTORC2 controls actin organization, which is essential for cell shape determination. mTORC2 is also activated by growth factors but the detailed mechanism is unclear. Arrows indicate activation, whereas bars indicate repression.

Automatic matches of the figure's words to Homo sapiens gene names (unchecked): IRS1, PTEN, MTOR, MLST8, TSC2, RICTOR, RHEB
